Relations of Homo sapiens SELENOI in HumanCyc, through Pathway Commons
These relations were computed from reaction records, so a cited paper may support only one of the underlying steps.

SELENOI catalyses a step that follows the step catalysed by CEL [PMID 17132865]; LIPC [PMID 17132865]; LIPE [PMID 8812477, 17132865]; LIPF [PMID 17132865]; LIPG [PMID 17132865]; LPL [PMID 1969408, 17132865]; PLCB1 [PMID 17132865]; PLCB2 [PMID 1644792, 17132865]; PLCB3 [PMID 1644792, 2167438, 7607669, 7612006, 7633416, 7789993 and 17 more]; PLCB4 [PMID 1644792, 2167438, 7607669, 7612006, 7633416, 7789993 and 17 more]; PLCD1 [PMID 1644792, 2167438, 7607669, 7612006, 7633416, 7789993 and 18 more]; PLCD3 [PMID 1644792, 2167438, 7607669, 7612006, 7633416, 7789993 and 17 more]; PLCD4 [PMID 1644792, 2167438, 7607669, 7612006, 7633416, 7789993 and 22 more]; PLCE1 [PMID 1644792, 2167438, 7607669, 7612006, 7633416, 7789993 and 17 more]; PLCG1 [PMID 1644792, 2167438, 7607669, 7612006, 7633416, 7789993 and 17 more]; PLCG2 [PMID 1644792, 2167438, 7607669, 7612006, 7633416, 7789993 and 19 more]; PLCH1 [PMID 1644792, 2167438, 7607669, 7612006, 7633416, 7789993 and 17 more]; PLCH2 [PMID 1644792, 2167438, 7607669, 7612006, 7633416, 7789993 and 17 more]; PLCZ1 [PMID 1644792, 2167438, 7607669, 7612006, 7633416, 7789993 and 17 more]; PLPP1 [PMID 17132865]; PLPP2 [PMID 17132865]; PLPP3 [PMID 17132865]; PLPP4 [PMID 17132865, 17590538]; PLPPR2 [PMID 17132865]; PLPPR3 [PMID 17132865].
SELENOI catalyses a step that follows the step catalysed by PLPPR4 [PMID 17132865]; PNLIP [PMID 10769148, 17132865]; PNLIPRP2 [PMID 17132865]; PNLIPRP3 [PMID 17132865]; PNPLA2 [PMID 10191259, 10893425, 12216837, 12221122, 15364929, 17132865 and 2 more]; PNPLA3 [PMID 10191259, 10893425, 12216837, 12221122, 15364929, 17132865 and 2 more]; PNPLA4 [PMID 17132865]; SAMD8 [PMID 10191259, 10893425, 12216837, 12221122, 17132865, 19506037 and 2 more]; SGMS1 [PMID 14685263, 17132865, 17449912]; SGMS2 [PMID 17132865].
SELENOI catalyses a step that precedes the step catalysed by ABCB1 [PMID 8898203, 17132865]; CMPK1 [PMID 10191259, 10462544, 11912132, 12221122, 17132865]; CMPK2 [PMID 17132865]; OC90 [PMID 17132865]; PEMT [PMID 3057511, 10100195, 10191259, 10893425, 11420179, 12216837 and 2 more]; PLA2G1B [PMID 14998370, 17132865]; PLAAT1 [PMID 10191259, 10893425, 12216837, 12221122, 17132865, 22605381 and 2 more]; PLAAT2 [PMID 10191259, 10893425, 12216837, 12221122, 17132865, 22605381 and 2 more]; PLAAT5 [PMID 10191259, 10893425, 12216837, 12221122, 17132865, 19000777 and 3 more]; PTDSS2 [PMID 9642289, 10191259, 10893425, 12216837, 12221122, 17132865 and 1 more].